Bitertanol: biotransformation pathway (enviPath, EAWAG-SOIL)

Parent bitertanol is relatively rapidly degraded in soil under aerobic conditions in laboratory experiments carried out at ca. 20 C and 40-50% maximum water holding capacity or 75% of field capacity (defined as 1/3 bar). In an experiment on one soil both diastereomers of bitertanol were demonstrated to decline at the same rate. Experiments with biphenyl-(1 soil) and phenyl-labelling (4 soils) demonstrate a partial oxidation of the biphenyl group leading to the minor ( 0.3 %AR) metabolite bitertanol-benzoic acid, M01 as a transient intermediate and finally to carbon dioxide by complete mineralisation of the labelled moiety of the molecule (mineralisation was 43%AR at 91 days in the biphenyl labelled experiment and 48-59%AR at 100 days in phenyl labelled experiments). Unextracted residues were 46%AR at 91 days in the biphenyl labelled experiment and 25-43%AR at 100 days in phenyl labelled experiments. An experiment with triazole-labelling (1 soil) showed that 1,2,4-triazole is formed as the major soil metabolite. In this study it was found that up to 44% AR could be accounted for as 1,2,4-triazole (at 62 days declining to 36% at study end 120 days). 53%AR was unextractable residues following extensive extraction (120 day value). In this study dosed with bitertanol mineralisation of the 1,2,4-triazole moiety was minimal (2.8% AR at 120 days). Apart from 1,2,4-triazole, no other major metabolite was observed. In studies carried out with 1,2,4-triazole as the test substance higher mineralisation rates were observed in five soils (15-52% AR at 90- 120 days) in a sixth soil mineralisation was lower (1.6%AR at 120 days). Bitertanol was shown to be stable to photolysis at the soil surface. Because 1,2,4-triazole was identified as a major metabolite, its fate and behaviour in soil was investigated separately and first order DT50 of 6.3-12.3 days at 20 C were derived. From studies with 1,2,4-triazole (aerobic and anae and triazole acetic acid (aerobic), it was concluded that 1,2,4-triazole can undergo conjugation reaction in soil leading to triazole alanine, which is subsequently metabolised into triazole acetic acid. This product can lead to 1,2,4-triazole, so a circular reaction pathway is possible. This conjugation / oxidation reaction occur rapidly in soil. It was not rate-limiting with regard to the rapid dissipation of 1,2 triazole from aerobic soil, so from the environmental fate perspective it is not a controlling pathway. Under anaerobic conditions it is possible that the circular pathway leads to the formation of final products other than carbon dioxide, which is not a terminal product in the absence of free oxygen. However when aerobic conditions return, data demonstrate that triazole acetic acid (when applied as the test substance) was then mineralised slowly (2-6%AR at 70 days), however transform to other breakdown products / formation of unextracted residues was relatively rapid (DT50 6-11).